Acetyl-CoA biosynthesis in Staphylococcus aureus (strain USA300)

Class: Metabolic intermediate biosynthesis

Sub-pathway: acetyl-CoA from acetate
Step 1 of 2: Acetate kinase, gene ackA (SAUSA300_1657), UniProt Q2FG27, EC 2.7.2.1
  acetate + ATP = acetyl phosphate + ADP [RHEA:11352]
  Cofactors: Mg(2+), Mn(2+)
  Location: Cytoplasm
  Evidence for the pathway: by sequence model
